Automatic matches of the figure's words to Homo sapiens gene names (unchecked): C2

Caption: Phenylpropanoid biosynthetic pathway of anthocyanins (cyanidin and pelargonidin) and phlobaphenes in maize. Genes (enzymes) involved in the pathway are: pal (PAL), phenylalanine-ammonia lyase; c4h (C4H), cinnamic acid hydroxylase; 4cl (4CL), 4-coumaryl-CoA ligase; c2 (CHS), chalcone synthase; chi1 (CHI), chalcone isomerase; f3h (F3H), flavanone 3-hydroxylase; pr1 (F3′H), flavonoid 3′-hydroxylase; a1 (DFR), dihydroflavonol reductase; a2 (AS), anthocyanidin synthase; and brown pericarp1 (bp1). (Adapted from , ).
Paper: Characterization of Maize Near-Isogenic Lines With Enhanced Flavonoid Expression to Be Used as Tools in Diet-Health Complexity. Binning Wu, et al. Front Plant Sci. 2020;11:619598. PMC7874058, F1
Pathway figure: Phenylpropanoid biosynthetic pathway of anthocyanins (cyanidin and pelargonidin) and phlobaphenes in maize
